D-glucosyl-N-acylsphingosine (Homo sapiens): relations recorded in Recon X
The pairs below are inferred automatically from reactions and complexes. Any citations are for those, not for the pair itself.

D-glucosyl-N-acylsphingosine is produced from N-acylsphingosine [PMID 8643456]; UDP-D-glucose(2-) [PMID 8643456].
D-glucosyl-N-acylsphingosine is used to produce D-glucopyranose [PMID 11933202, 12667141, 15982918]; N-acylsphingosine [PMID 11933202, 12667141, 15982918]; UDP(3-) [PMID 11172001]; beta-D-galactosyl-(1->4)-beta-D-glucosyl-(1<->1)-N-acylsphingosine [PMID 11172001].
D-glucosyl-N-acylsphingosine reacts with UDP-D-galactose(2-) [PMID 11172001].